Organism: Homo sapiens
Location: Cytoplasmic vesicle; Cytoplasmic vesicle; Endoplasmic reticulum membrane; Late endosome membrane; Golgi apparatus; Lysosome membrane; Single-pass type IV membrane protein; Single-pass type IV membrane protein; Single-pass type IV membrane protein; Single-pass type IV membrane protein; Single-pass type IV membrane protein; trans-Golgi network membrane; secretory vesicle membrane; Single- pass type IV membrane protein; phagosome membrane
General function: Involved in vesicle-mediated transport
Specific function: Involved in the targeting and/or fusion of transport vesicles to their target membrane during transport of proteins from the early endosome to the lysosome. Required for heterotypic fusion of late endosomes with lysosomes and homotypic lysosomal fusion. Required for calcium regulated lysosomal exocytosis. Involved in the export of chylomicrons from the endoplasmic reticulum to the cis Golgi. Required for exocytosis of mediators during eosinophil and neutrophil degranulation, and target cell killing by natural killer cells. Required for focal exocytosis of late endocytic vesicles during phagosome formation
Domains: Synaptobrevin (PF00957)

Associated metabolites
Calcium

Gene Ontology
Component: cell part; integral to membrane; intrinsic to membrane; membrane part
Process: vesicle-mediated transport; transport; establishment of localization

References
PMID 15489334, PMID 19413330, PMID 15772651, PMID 17897319, PMID 8640232, PMID 10655549, PMID 12853575, PMID 10888671, PMID 16677249, PMID 18042464

Protein: Vesicle-associated membrane protein 7 (gene VAMP7, UniProt P51809, HMDBP08099); also called Synaptobrevin-like protein 1, Tetanus-insensitive VAMP, Ti-VAMP, VAMP-7